Continued synthesis of novobiocin-based urea analogs
Novobiocin Analogs That Inhibit the MAPK Pathway. Jessica A. Hall, et al. J Med Chem. ;59(3):925-933. PMC5444390, SF2
